RHEA:20449: chloridazon-catechol dioxygenase

Enzyme classification: EC 1.13.11.36, chloridazon-catechol dioxygenase
Equation: 5-amino-4-chloro-2-(2,3-dihydroxyphenyl)pyridazin-3(2H)-one + O2 = 5-amino-4-chloro-2-(2-hydroxymuconoyl)pyridazin-3(2H)-one + 2 H(+)
Participants:
- 5-amino-4-chloro-2-(2,3-dihydroxyphenyl)pyridazin-3(2H)-one: CHEBI:17147; formula C10H8ClN3O3, charge 0; SMILES Nc1cnn(-c2cccc(O)c2O)c(=O)c1Cl
- O2 [dioxygen]: CHEBI:15379; formula O2, charge 0; SMILES O=O
- 5-amino-4-chloro-2-(2-hydroxymuconoyl)pyridazin-3(2H)-one [5-amino-4-chloro-2-(2-oxidomuconoyl)pyridazin-3(2H)-one(2−)]: CHEBI:58308; formula C10H6ClN3O5, charge -2; SMILES Nc1cnn(C(=O)/C([O-])=C/C=C/C(=O)[O-])c(=O)c1Cl
- 2 x H(+) [hydron]: CHEBI:15378; formula H, charge 1; SMILES [H+]
Reaction SMILES (left to right): NC1=C(Cl)C(=O)N(C2=CC=CC(O)=C2O)N=C1.O=O>>NC1=C(Cl)C(=O)N(C(=O)/C([O-])=C/C=C/C(=O)[O-])N=C1.[H+].[H+]
Status: approved, chemically balanced.
Gene Ontology function: GO:0047744 chloridazon-catechol dioxygenase activity
Cross-references: MetaCyc CHLORIDAZON-CATECHOL-DIOXYGENASE-RXN; KEGG R04602

Literature: PMID:6811270, PMID:19349
